hsa-miR-4524a-5p
Homo sapiens, DIANA-TarBase

Experimentally supported targets (55):
HEATR1, UBE4B, MYO19, SLC15A4, SEPTIN2, SMAD7, PPM1A, WDR7, AKT3, SETDB2, KIF21A, IRF2, ETNK1, RASA1, TMTC3, RECK, SEC61A1, NDC80, ZMAT3, GNA13, TTK, C1orf52, UBA6, NAPG, FBXW7,
CDCA4, KLF5, UGP2, ST13, XXbac-BPG32J3.20, CREBRF, ANKIB1, KLHL3, XPO7, MSL3, TFCP2, GTF3C2, IFT70B, VEGFA, SLC61A1, SMC3, RRM2B, KIFAP3, N4BP1, KDM6A, CD2AP, CNOT1, ANXA4, NOL4L, NLRP1,
DUSP2, TBCEL, ATG9A, SCFD1, RDH11
